MNXR115823: deoxyhypusine hydroxylase

Reaction: hypusine residue + Acceptor + H2O = a reduced two electron carrier + deoxyhypusine residue + O2
Not balanced or not checked.
Compounds:
- hypusine residue (MNXM17466; chebi:64640), C10H21N3O2*2, charge 0, SMILES [*]N[C@@H](CCCCNC[C@H](O)CCN)C([*])=O
- Acceptor (MNXM8975; keggC:C00028)
- H2O (WATER; mnx:WATER), H2O, charge 0, SMILES [H]O[H]
- a reduced two electron carrier (MNXM36; metacycM:Donor-H2), H4*, charge 0, SMILES [H][*]([H])([H])[H]
- deoxyhypusine residue (MNXM726754; chebi:82657), C10H23N3O*2, charge 2, SMILES [*]N[C@@H](CCCC[NH2+]CCCC[NH3+])C([*])=O
- O2 (MNXM735438; chebi:15379), O2, charge 0, SMILES O=O
EC numbers: 1.14.99.29 (deoxyhypusine monooxygenase)

The same reaction in each source database:
- MetaCyc DEOXYHYPUSINE-MONOOXYGENASE-RXN: an [eIF5A-precursor]-deoxyhypusine + dioxygen + a reduced two electron carrier => an [eIF5A]-hypusine + H2O + an oxidized electron carrier
- ModelSEED rxn19456 (deoxyhypusine hydroxylase; DEOXYHYPUSINE-MONOOXYGENASE-RXN.c; deoxyhypusine dioxygenase; deoxyhypusine monooxygenase; deoxyhypusine,hydrogen-donor:oxygen oxidoreductase (2-hydroxylating)): O2 + CPD-9973 + Donor-H2 = H2O + Acceptor + EIF5A-HYPUSINE
